Text mining of the figure suggests these Homo sapiens genes: TAB2, TRAF2, SHARPIN, TRADD, TAB1, FADD, MLKL
Text mining of the figure suggests these Mus musculus genes: Tab2, Traf2, Sharpin, Tradd, Tab1, Fadd, Mlkl

Caption: TNF-R1 signaling pathway. The negative regulators of the ubiquitinated protein pathway have not been clearly shown.
Paper: The Nuclear Factor Kappa B (NF-kB) signaling in cancer development and immune diseases. Mohammad Reza Zinatizadeh, et al. Genes Dis. 2021 May;8(3):287-297. PMC8093649, F3
Pathway figure: Nuclear Factor Kappa B (NF-kB) signaling in cancer development and immune diseases
